# Epoprostenol
KEGG drug group DG00157

[Class]
  Blood modifier agent
  DG01950  Antithrombotic agent
  DG01712  Antiplatelet agent
  Hormonal agent
  DG01961  Prostaglandin derivative
  DG01810  Prostacycline derivative

[Members]
  D00106  Epoprostenol (USAN/INN)
  D01337  Epoprostenol sodium (JAN/USAN)  <JP/US>

[Comment]
  ATC code: B01AC09
